Lactoyl-CoA (cpd00617) in ModelSEED biochemistry

formula C24H36N7O18P3S, charge -4, mass 836.0; SMILES C[C@H](O)C(=O)SCCNC(=O)CCNC(=O)[C@H](O)C(C)(C)COP(=O)([O-])OP(=O)([O-])OC[C@H]1O[C@@H](n2cnc3c(N)ncnc32)[C@H](O)[C@@H]1OP(=O)([O-])[O-]; InChIKey VIWKEBOLLIEAIL-IBNUZSNCSA-J

Synonyms: (S)-lactoyl-CoA; L-lactoyl-CoA; lactyl-Coa

KEGG C00827; MetaCyc LACTOYL-COA; BiGG laccoa

Formed in:
- NAD + CoA + L-Lactaldehyde <=> NADH + H+ + Lactoyl-CoA (rxn42417)
Consumed in:
- Propionate + Lactoyl-CoA <=> Propionyl-CoA + L-Lactate (rxn01056, EC 2.8.3.-, 2.8.3.1)
- Lactoyl-CoA <=> H2O + Acrylyl-CoA (rxn02123, EC 4.2.1.54)
- Acetate + Lactoyl-CoA <=> Acetyl-CoA + L-Lactate (rxn03798, EC 2.8.3.1)